SynGO synapse annotation of Vamp7
GO-CAM causal activity model. Organism: Rattus norvegicus.
Rationale: Using a newly produced monoclonal antibody to TI-VAMP that improves signal/noise immunodetection, authors reported that TI-VAMP is also present in subsets of axon terminals of the adult rat brain. Four distinctive populations of labelled axon terminals were identified. The presynaptic localisation of TI-VAMP in these locations was demonstrated by co-localisation with synaptophysin. 1) The hippocampal mossy fibres of the dentate gyrus and of CA3 (Fig 3A-C). 2) The striatal peridendritic terminal plexuses in the globus pallidus (GP), substantia nigra pars reticulata (SNr), 3) peridendritic plexuses in the central nucleus of the amygdala 4) The primary sensory afferents in the dorsal horn of the spinal cord (Fig 5D-E). Subcellular localisation of TI-VAMP: Authors carried out ultrastructural investigations, focussing on the hippocampal dendritic and axon terminal TI-VAMP labelled. The preparations were analysed with two types of pre-embedding procedures (immunogold and immunoperoxidase) on adult rat brain samples. In the hilus and in CA3,TI-VAMP labelling was distributed throughout the terminal bouton and, at their level of resolution, it decorated indiscriminately all the synaptic vesicles (Fig 6). Finally author showed that TI-VAMP is not restricted to one neurotransmitter, TI-VAMP is present in both GABAergic and glutamatergic terminals (Fig 8). Experimental description: Adult (200 g) Sprague-Dawley rats were anaesthetised, and kept 2h at 4 °C before dissecting the brains. Vibratome sections (50 um thick) through the primary somatosensory cortex and the hippocampus were collected. Antibody production: Female Biozzi BP2 mice were immunised by i.p. injection of 40 ug of the recombinant domain of TI-VAMP.

Annotated activities:
1. activity of Vamp7 [cell fractionation, confocal microscopy, electron microscopy, immunodetection assay, qualitative western immunoblotting: PMID 14596849]
   occurs in: synaptic vesicle membrane (part of spinal cord) [PMID 14596849]
2. activity of Vamp7 [cell fractionation, confocal microscopy, electron microscopy, immunodetection assay, qualitative western immunoblotting: PMID 14596849]
   occurs in: synaptic vesicle membrane (part of hippocampal mossy fiber to CA3 synapse) [PMID 14596849]
3. activity of Vamp7 [cell fractionation, confocal microscopy, electron microscopy, immunodetection assay, qualitative western immunoblotting: PMID 14596849]
   occurs in: synaptic vesicle membrane (part of hippocampal formation) [PMID 14596849]
4. activity of Vamp7 [cell fractionation, confocal microscopy, electron microscopy, immunodetection assay, qualitative western immunoblotting: PMID 14596849]
   occurs in: synaptic vesicle membrane (part of amygdala) [PMID 14596849]

Gene products: Vamp7